Relations of Homo sapiens OPN1LW in Comparative Toxicogenomics Database, through Pathway Commons
This database curates links between chemicals and genes. Its gene-to-gene pairs are inferred by rule, often only because both genes are linked to the same chemical, so the cited papers may not show a direct effect.

OPN1LW has its state changed by CXCL8 [PMID 25435355, 28238931]; HSPA1A [PMID 25435355, 31730894].
OPN1LW is affected by Lactic Acid [PMID 30851411]; aflatoxin B1 [PMID 27153756]; benzo[a]pyrene [PMID 25435355, 27901495, 30157460]; methylisothiazolinone [PMID 31629900]; valproic acid [PMID 29154799].